MNXR112288: R08794

Reaction: S-adenosyl-L-homocysteine (MNXM1102167) + (S)-3'-hydroxy-N-methylcoclaurine (MNXM1452) = S-adenosyl-L-methionine (MNXM1363767) + (S)-6-O-methylnorlaudanosoline (MNXM2340)
Mass and charge balanced.
Compounds:
- S-adenosyl-L-homocysteine (MNXM1102167; chebi:57856), C14H20N6O5S, charge 0, SMILES NC1=NC=NC2=C1N=CN2[C@@H]1O[C@H](CSCC[C@H]([NH3+])C(=O)[O-])[C@@H](O)[C@H]1O
- (S)-3'-hydroxy-N-methylcoclaurine (MNXM1452; chebi:58010), C18H22NO4, charge 1, SMILES COC1=CC2=C(C=C1O)[C@H](CC1=CC=C(O)C(O)=C1)[NH+](C)CC2
- S-adenosyl-L-methionine (MNXM1363767; chebi:59789), C15H23N6O5S, charge 1, SMILES C[S+](CC[C@H]([NH3+])C(=O)[O-])C[C@H]1O[C@@H](N2C=NC3=C2N=CN=C3N)[C@H](O)[C@@H]1O
- (S)-6-O-methylnorlaudanosoline (MNXM2340; chebi:27460), C17H19NO4, charge 0, SMILES COC1=C(O)C=C2C(=C1)CCN[C@H]2CC1=CC(O)=C(O)C=C1
EC numbers: 2.1.1.115 ((RS)-1-benzyl-1,2,3,4-tetrahydroisoquinoline N-methyltransferase)

The same reaction in each source database:
- KEGG R08794: S-Adenosyl-L-methionine + (S)-6-O-Methylnorlaudanosoline <=> S-Adenosyl-L-homocysteine + 3'-Hydroxy-N-methyl-(S)-coclaurine
- ModelSEED rxn15791 (R08794): S-Adenosyl-L-methionine + (S)-6-O-Methylnorlaudanosoline = S-Adenosyl-homocysteine + H+ + (S)-3'-Hydroxy-N-methylcoclaurine
